alachlor
Sus scrofa, Comparative Toxicogenomics Database, MeSH C000188

Interactions in context:
- CYP2C49 protein results in decreased susceptibility to alachlor (PMID 16315095)
